phoxim
Xenopus laevis, Comparative Toxicogenomics Database, MeSH C003135

Interactions in context:
- phoxim inhibits the reaction [[6-fluorotestosterone co-treated with Norgestrel] binds to and results in increased activity of AR.L protein] (PMID 33049310)
- phoxim binds to and results in increased activity of ESR1.L protein (PMID 33049310)
- phoxim binds to and results in increased activity of ESR2.L protein (PMID 33049310)
